rifampicin hemiaminal (cpd38273) in ModelSEED biochemistry

formula C43H57N4O13, charge -1; SMILES CO[C@H]1/C=C/O[C@@]2(C)Oc3c(C)c(O)c4c(c3C2=O)C([O-])=C(/C=N/N2CCN(C)CC2)C(O)(NC(=O)/C(C)=C\C=C\[C@H](C)[C@H](O)[C@@H](C)[C@@H](O)[C@@H](C)[C@H](OC(C)=O)[C@@H]1C)C4=O; InChIKey PHOQLYOMQAOQFO-AFAHLZONSA-M

Synonyms: 2-hydroxyl-rifampicin; 2-hydroxyl-rifampin; rifampin rifampin

ChEBI 142729

Formed in:
- NADPH + Rifampin + FADH2-C4alpha-hydroperoxide <=> H2O + NADP + FADH2 + rifampicin hemiaminal (rxn54530)
- NADH + Rifampin + FADH2-C4alpha-hydroperoxide <=> H2O + NAD + FADH2 + rifampicin hemiaminal (rxn54534)
Consumed in:
- rifampicin hemiaminal <=> rifampicin ortho-naphthoquinone carboxamide (rxn54531)